Illustration of the hedgehog pathway
Autosomal dominant polycystic kidney disease and pioglitazone for its therapy: a comprehensive review with an emphasis on the molecular pathogenesis and pharmacological aspects. Aryendu Kumar Saini, et al. Mol Med. 2020;26:128. PMC7731470, F1

Illustration of the hedgehog pathway. Hh: Hedgehog; SMO: Smoothened; PTCH: Patched; SuFu: Suppressor of Fused; Cos 2: Kinesin-like molecule costal 2; Ci: Cubitus interruptus; Fu: Serine/threonine protein kinase Fused. In the absence of the Hh ligand, PTCH receptor suppresses (shown by the dashed line) the G-protein coupled receptor (GPCR) named SMO. Hence, no further signaling cascade takes place which prevents cell proliferation. Hh signaling gets activated when a Hh ligand such as Sonic Hh binds to the PTCH. This ligand binding relieves the SMO, thereby it to modulate a complex known as hedgehog signaling complex (HSC). HSC is comprised of four different proteins namely SuFu, Fu, Cos2, and Ci. Here, in the figure, Ci is not shown in association with HSC. In the absence of Hh ligand, Cos2-Fu-Ci complex interacts with the C-tail of SMO which leads to the active form of Ci (Ci-A) that is responsible for the activation of target genes, leading to cellular processes like cell proliferation, and differentiation. In the absence of the Hh ligand, SuFu-Ci and Cos2-Fu-Ci complexes promote the repressor form of Ci (Ci-R), thereby preventing it to activate the target genes (Jia et al. )
